Organism: Homo sapiens

Steps in order:

Reaction 1: beta-D-glucose 6-phosphate + NADP+ → 6-phospho D-glucono-1,5-lactone + NADPH + H+
Inputs: NADP+ + beta-D-glucose 6-phosphate
Outputs: NADPH + H+ + 6-phospho D-glucono-1,5-lactone
Compartment: cytosol
Catalysed by: G6PD (EC 1.1.1.49)
Followed by: step 2

Reaction 2: 6-phospho D-glucono-1,5-lactone + H2O → 6-phospho D-gluconate + H+
Inputs: H2O + 6-phospho D-glucono-1,5-lactone
Outputs: 6-phospho D-gluconate + H+
Compartment: cytosol
Catalysed by: 6PGL (PGLS) | 6PGL (H6PD) [endoplasmic reticulum] (EC 3.1.1.31)
Glucose-6-phosphate dehydrogenase; converts glucose-6-phosphate to gluconolactone 6-phosphate, activity requires NADPH, functions in the first step in the pentose phosphate pathway. Summary: There are 2 forms of glucose-6-phosphate dehydrogenase. G form is X-linked and H form, encoded by this gene, is autosomally linked. This H form shows activity with other hexose-6-phosphates, especially galactose-6-phosphate, whereas the G form is specific for glucose-6-phosphate. Both forms are present in most tissues, but H form is not found in red cells. (PMID 11125071)
Evidence (PubMed): 10349511, 950237, 4169027, 7106784
Followed by: step 4, step 3

Reaction 3: 6-phospho D-gluconate + NADP+ → D-ribulose 5-phosphate + CO2 + NADPH
Inputs: 6-phospho D-gluconate + NADP+
Outputs: NADPH + D-ribulose 5-phosphate + CO2
Compartment: cytosol
EC 1.1.1.44

Reaction 4: 6-phospho D-gluconate + NAD(P)+ → D-ribulose 5-phosphate + CO2 + NAD(P)H
Inputs: 6-phospho D-gluconate + NAD(P)+
Outputs: NAD(P)H + D-ribulose 5-phosphate + CO2
Compartment: cytosol
Catalysed by: 6-phosphogluconate dehydrogenase, decarboxylating (PGD) (EC 1.1.1.-)

Participating genes (4): G6PD, H6PD, PGD, PGLS

These steps make up the pathway: pentose phosphate pathway (oxidative branch)
HumanCyc (Pathway Commons 12) OXIDATIVEPENT-PWY